# 3-Methoxyestra-1,3,5(10),16-tetraene
KEGG compound C15107

Properties:
  Formula: C19H24O
  Exact mass: 268.1827
  Mol weight: 268.3933

Cross-references:
  PubChem: 17396104
  ChEBI: 79626
  NIKKAJI: J922.613C
